A lipid-related gene of Macaca mulatta (LIPID MAPS Proteome Database).

KEGG pathways: C21-Steroid hormone biosynthesis, progesterone => corticosterone/aldosterone; C21-Steroid hormone biosynthesis, progesterone => cortisol/cortisone; Metabolic pathways; Steroid hormone biosynthesis
GO function: heme binding (IEA); iron ion binding (IEA); monooxygenase activity (IEA); oxidoreductase activity, acting on paired donors, with incorporation or reduction of molecular oxygen (IEA)
Domains: Cytochrome P450; Cytochrome P450, E-class, group I; Cytochrome P450, conserved site

This is CYP21A2, cytochrome P450, family 21, subfamily A, polypeptide 2 (Macaca mulatta).